LPCAT4 (Homo sapiens): relations recorded in Comparative Toxicogenomics Database
Pathway Commons computed the links between genes from records about chemicals. Many just mean that two genes share a chemical or a treatment in the cited papers.

LPCAT4 has its expression controlled by NOG [PMID 27188386].
LPCAT4 is affected by (+)-catechin [PMID 24763279]; (-)-epigallocatechin 3-gallate [PMID 22079256]; N(alpha)-methyl-L-tryptophan [PMID 31054353]; Resveratrol [PMID 23557933]; S-(1,2-dichlorovinyl)-L-cysteine [PMID 35811015]; acrylamide [PMID 32763439]; aflatoxin B1 [PMID 22100608]; all-trans-retinoic acid [PMID 33167477]; aristolochic acid A [PMID 33212167]; atrazine [PMID 22378314, 31315571]; avobenzone [PMID 31016361]; carbamazepine [PMID 25979313]; cisplatin [PMID 27392435]; dorsomorphin [PMID 27188386]; doxorubicin [PMID 29803840]; entinostat [PMID 26272509, 27188386]; gold molecular entity [PMID 34973136]; hydralazine [PMID 17183730]; ivermectin [PMID 32959892]; lipopolysaccharide [PMID 35811015]; malathion [PMID 32069766]; methyl methanesulfonate [PMID 23649840]; paracetamol [PMID 26690555]; potassium chromate [PMID 22079256]; sunitinib [PMID 31533062].
LPCAT4 is affected by toluene [PMID 28245982]; valproic acid [PMID 17183730, 23179753, 25979313, 26272509, 27188386]; vorinostat [PMID 27188386].